Organism: Homo sapiens
Source: TCDB, family

Members (10):
- ACBD5, BSCL2, DNM2, MFN2, MIGA2, PDZD8, SPAST, VAPA, VAPB, ZFYVE27

Category: Membrane Contact Site (MCS)